Diclofenac
Cricetulus griseus, Comparative Toxicogenomics Database, MeSH D004008

Interactions in context:
- Diclofenac inhibits the reaction [CYP2C9 protein affects the hydroxylation of Tolbutamide] (PMID 9004453)

Effects on cell and tissue processes:
- [[Phenobarbital co-treated with beta-Naphthoflavone] results in increased metabolism of Diclofenac] which results in increased cellular response to DNA damage stimulus, in Lung, Fibroblasts, Cell Line (PMID 30842367)
- [[Phenobarbital co-treated with beta-Naphthoflavone] results in increased metabolism of Diclofenac] which results in increased micronucleus organization, in Lung, Fibroblasts, Cell Line (PMID 30842367)
